LPS lipid A biosynthesis in Anaplasma marginale (strain St. Maries)

Class: Bacterial outer membrane biogenesis

Member: Bifunctional protein GlmU, gene glmU (AM058), UniProt Q5PBV0, EC 2.7.7.23, 2.3.1.157
  alpha-D-glucosamine 1-phosphate + acetyl-CoA = N-acetyl-alpha-D-glucosamine 1-phosphate + CoA + H(+) [RHEA:13725]
  N-acetyl-alpha-D-glucosamine 1-phosphate + UTP + H(+) = UDP-N-acetyl-alpha-D-glucosamine + diphosphate [RHEA:13509]
  Cofactors: Mg(2+)
  Location: Cytoplasm
  Function: Catalyzes the last two sequential reactions in the de novo biosynthetic pathway for UDP-N-acetylglucosamine (UDP-GlcNAc). The C-terminal domain catalyzes the transfer of acetyl group from acetyl coenzyme A to glucosamine-1-phosphate (GlcN-1-P) to produce N-acetylglucosamine-1-phosphate (GlcNAc-1-P), which is converted into UDP-GlcNAc by the transfer of uridine 5-monophosphate (from uridine 5-triphosphate), a reaction catalyzed by the N-terminal domain.
  Evidence for the pathway: by sequence model
